Immunoglobulin C2-set domain-containing proteins
Organism: Homo sapiens
Source: scConnect, family

Members (2):
MCAM, NECTIN4